MNXR162101: Phospholipase D (22:6(4Z,7Z,10Z,13Z,16Z,19Z)/16:0) (phosphatidylcholine)

Reaction: 1-4,7,10,13,16,19-docosahexaenoyl-2-hexadecanoyl-sn-glycerol-3-phosphate + choline = Phosphatidylcholine(22:6(4Z,7Z,10Z,13Z,16Z,19Z)/16:0) + H2O
Not balanced or not checked.

The same reaction in each source database:
- BiGG PLDPC_DHA_PALM_c (Phospholipase D (22:6(4Z,7Z,10Z,13Z,16Z,19Z)/16:0) (phosphatidylcholine)): Choline C5H14NO + H+ + 1-4,7,10,13,16,19-docosahexaenoyl-2-hexadecanoyl-sn-glycerol-3-phosphate = H2O H2O + Phosphatidylcholine(22:6(4Z,7Z,10Z,13Z,16Z,19Z)/16:0)
